Caption: The reaction pathway for the prepared PDBSFe and CPBSFe chelates.
Paper: Fabrication, DFT Calculation, and Molecular Docking of Two Fe(III) Imine Chelates as Anti-COVID-19 and Pharmaceutical Drug Candidate. Hany M. Abd El-Lateef, et al. Int J Mol Sci. 2022 Apr;23(7):3994. PMC8999679, S1
Pathway figure: Fabrication, DFT Calculation, and Molecular Docking of Two Fe(III) Imine Chelates as Anti-COVID-19 and Pharmaceutical Drug Candidate
